THOC3 (THO complex 3)
Signalling relations curated in SPIKE. Organism: Homo sapiens.

Interacts with: THOC1 (IP) [PMID 16189514]